WNT16: pathway-derived functional interactions
Reactome functional interaction network. Organism: Homo sapiens.

- WNT16 acts on [catalysis] CTNNB1, DVL1, DVL2, DVL3.
- WNT16 is functionally linked, without direction, to [same complex, shared input] FZD1, FZD10, FZD2, FZD3, FZD4, FZD5, FZD6, FZD7, FZD8, FZD9, LRP5, LRP6.
- WNT16 is inhibited by (-) [inhibition] CER1, SFRP4.